Possible Homo sapiens genes, matched automatically to the figure's text: IDH1, IDH2, PARP1, COL11A2, PARP2, PARP3, PARP4, PARP6, PARP8, PARP9, PARP10, PARP11, PARP12, PARP14, PARP15, PARP16, TNKS, TNKS2, TIPARP, BPIFA4P, CD274, ABCG2, ABCB1

Caption: Overview of PARP inhibitor interactions. PARP inhibitors need to circumvent the blood brain barrier, which is characterized by tight junctions and multiple efflux pumps, to achieve therapeutic action. PARP inhibitors combined with radiotherapy, chemotherapy and immunotherapy can lead to synergistic activity. In addition, homologous recombination deficiency and other DNA damage repair defects contribute to synthetic lethality. (a). Ionizing radiation causes cytotoxic DNA damage and the base excision repair pathway is blocked by PARP inhibitors. Ionizing radiation also disrupts the blood brain barrier. (b). Temozolomide causes cytotoxic DNA damage and the base excision repair pathway is blocked by PARP inhibitors. (c). Immune checkpoint inhibitors, including CTLA-4 and PD-1/PD-L1 inhibitors, induce anti-tumor immune responses. Immunogenicity is augmented by PARP inhibitors via genomic instability and reprogramming of the tumor microenvironment. (d). IDH mutations cause accumulation of the oncometabolite 2-hydroxyglutarate. In turn, this can lead to homologous recombination deficiency and synthetic lethality, in combination with impaired base excision repair due to PARP inhibitors. (e). Other DNA damage repair defects, including in the ATM, DNA-PK and Wee1 pathways, can lead to synthetic lethality, in combination with impaired base excision repair due to PARP inhibitors. Abbreviations: BCRP: breast cancer resistance protein; cGAS: cyclic GMP-AMP synthase; IDH: isocitrate dehydrogenase; PARP: poly(ADP-Ribose) polymerase; PD-L1: programmed death ligand 1; P-gp: P-glycoprotein; STING: stimulator of interferon genes.
Paper: PARP Inhibitors in Glioma: A Review of Therapeutic Opportunities. Hao-Wen Sim, et al. Cancers (Basel). 2022 Feb;14(4):1003. PMC8869934, F2
Pathway figure: PARP Inhibitors in Glioma: A Review of Therapeutic Opportunities
